Caption: MiR-301b activates the NF-κB signaling pathway through negative regulation of NPTX2, thus resulting in promoted inflammation, corresponding to increased levels of TNF-α, IL-Iβ, and COX-2
Paper: Overexpression of microRNA-301b accelerates hippocampal microglia activation and cognitive impairment in mice with depressive-like behavior through the NF-κB signaling pathway. Chao-Zhi Tang, et al. Cell Death Dis. 2019 Apr;10(4):316. PMC6453902, F9
Pathway figure: Overexpression of microRNA-301b accelerates hippocampal microglia activation and cognitive impairment in mice with depressive-like behavior through the NFKB signaling pathway
